Organism: Burkholderia vietnamiensis G4
Source: RegPrecise 3
Regulator type: RNA regulatory element
Size: 2 genes in 2 operons
Method: comparative genomics reconstruction; positions are relative to the first gene's start codon

Regulated operons:
Operon COG0530
  Element: GCCGTTCGTCTTTGG... at -267 (score 59.8)
  COG0530 (Bcep1808_3943): Inner membrane protein YrbG, predicted calcium/sodium:proton antiporter
Operon COG2119
  Element: TTCGCCGCTCATTGG... at -217 (score 43.6)
  COG2119 (Bcep1808_0937): Probable transmembrane protein

Regulon: yybP-ykoY regulon
Regulator family: RF00080
Regulog: yybP-ykoY - Burkholderia
